EC 4.1.1.1: pyruvate decarboxylase (BRENDA) (part 5 of 7)
Reaction: a 2-oxo carboxylate = an aldehyde + CO2

Gocke, D.; Graf, T.; Brosi, H.; Frindi-Wosch, I.; Walter, L.; Müller, M.; Pohl, M. Comparative characterisation of thiamin diphosphate-dependent decarboxylases (2009), J. Mol. Catal. B, 61, 30-35.
Organisms: Acetobacter pasteurianus, Saccharomyces cerevisiae, Zymobacter palmae
Stability: 0.1 mM thiamine diphosphate is sufficient to keep the enzyme stable and active in potassium phosphate buffer for several days [Saccharomyces cerevisiae, Acetobacter pasteurianus, Zymobacter palmae]
Cloning: expressed in Escherichia coli BL21(DE3) cells [Acetobacter pasteurianus, Zymobacter palmae]
Names used: PDC [Saccharomyces cerevisiae, Acetobacter pasteurianus, Zymobacter palmae]

Gonzalez-Agueero, M.; Troncoso, S.; Gudenschwager, O.; Campos-Vargas, R.; Moya-Leon, M.A.; Defilippi, B.G. Differential expression levels of aroma-related genes during ripening of apricot (Prunus armeniaca L.) (2009), Plant Physiol. Biochem., 47, 435-440.
Organisms: Prunus armeniaca
Protein: PDC (B0ZS79) (cultivar Modesto)
Substrates and products: pyruvate -> acetaldehyde + CO2
Cofactors: thiamine diphosphate
Expression: for PDC, the level of transcripts remain quantitatively constant in all fruit maturity stages
Source tissue: fruit
Names used: PDC

Hong, W.K.; Kim, C.H.; Heo, S.Y.; Luo, L.H.; Oh, B.R.; Seo, J.W. Enhanced production of ethanol from glycerol by engineered Hansenula polymorpha expressing pyruvate decarboxylase and aldehyde dehydrogenase genes from Zymomonas mobilis (2010), Biotechnol. Lett., 32, 1077-1082.
Organisms: Zymomonas mobilis, Zymomonas mobilis ZM4
Substrates and products: pyruvate -> acetaldehyde + CO2 [Zymomonas mobilis, Zymomonas mobilis ZM4]
Cloning: expressed in Hansenula polymorpha [Zymomonas mobilis]
Names used: PDC [Zymomonas mobilis]

Matsuda, T.; Nakayama, K.; Abe, T.; Mukouyama, M. Stabilization of pyruvate decarboxylase under a pressurized carbon dioxide/water biphasic system (2010), Biocatal. Biotransform., 28, 167-171.
Organisms: Saccharomyces cerevisiae
Substrates and products: pyruvate <=> acetaldehyde + CO2
Cofactors: thiamine diphosphate
Stability: the enzyme in phosphate buffer pressurized with CO2 up to 9 MPa for 1 h at 35°C loses most of its activity. Although the residual activity is higher in MES buffer than in phosphate buffer, deactivation cannot be prevented. With 0.7 M glycerol, the residual activity is double that without additives, and with 1-1.2 M trehalose, the residual activity is 1.5times that without additives. The stability of the enzyme is improved dramatically by immobilization onto the ion-exchange polymer Mukouyama 2000, the biocatalytic activity is fully retained even after treatment at 11 MPa. The stability of the enzyme immobilized on Toyonite-200 is lower than that of free enzyme

Meyer, D.; Neumann, P.; Parthier, C.; Friedemann, R.; Nemeria, N.; Jordan, F.; Tittmann, K. Double duty for a conserved glutamate in pyruvate decarboxylase: evidence of the participation in stereoelectronically controlled decarboxylation and in protonation of the nascent carbanion/enamine intermediate (2010), Biochemistry, 49, 8197-8212.
Organisms: Zymomonas mobilis
Substrates and products: acetylphosphinate -> ?; pyruvate -> acetaldehyde + CO2
Cofactors: thiamine diphosphate
KM: 0.15 mM for pyruvate (mutant enzyme E473D, at 30°C in 50 mM MES buffer (pH 6.0) containing 1 mM MgSO4 and 0.1 mM thiamine diphosphate); 0.31 mM for pyruvate (wild type enzyme, at 30°C in 50 mM MES buffer (pH 6.0) containing 1 mM MgSO4 and 0.1 mM thiamine diphosphate); 0.4 mM for pyruvate (mutant enzyme E473Q, at 30°C in 50 mM MES buffer (pH 6.0) containing 1 mM MgSO4 and 0.1 mM thiamine diphosphate)
kcat: 0.1 s-1 for pyruvate (mutant enzyme E473D, at 30°C in 50 mM MES buffer (pH 6.0) containing 1 mM MgSO4 and 0.1 mM thiamine diphosphate); 0.15 s-1 for pyruvate (mutant enzyme E473Q, at 30°C in 50 mM MES buffer (pH 6.0) containing 1 mM MgSO4 and 0.1 mM thiamine diphosphate); 150 s-1 for pyruvate (wild type enzyme, at 30°C in 50 mM MES buffer (pH 6.0) containing 1 mM MgSO4 and 0.1 mM thiamine diphosphate)
kcat/KM: 0.38 mM-1 s-1 for pyruvate (mutant enzyme E473Q, at 30°C in 50 mM MES buffer (pH 6.0) containing 1 mM MgSO4 and 0.1 mM thiamine diphosphate); 0.67 mM-1 s-1 for pyruvate (mutant enzyme E473D, at 30°C in 50 mM MES buffer (pH 6.0) containing 1 mM MgSO4 and 0.1 mM thiamine diphosphate); 484 mM-1 s-1 for pyruvate (wild type enzyme, at 30°C in 50 mM MES buffer (pH 6.0) containing 1 mM MgSO4 and 0.1 mM thiamine diphosphate)
Variants: E473D (the mutant exhibits a residual activity of 0.6% compared to the wild type enzyme, wild type PDC and the Glu473Asp variant bind the substrate analogue acetylphosphinate with the same affinity); E473Q (the mutant exhibits a residual activity of 0.1% compared to the wild type enzyme, Glu473Gln fails to bind the substrate analogue acetylphosphinate)
Crystal structure: hanging drop vapor diffusion method, using 100 mM MES buffer (pH 6.0), 1 mM thiamin diphosphate, 5 mM MgSO4, and 20-24% (w/v) polyethylene glycol 1500
Cloning: wild type enzyme is expressed in Escherichia coli SG13009 cells, mutant enzymes E473D and E473Q are expressed in Escherichia coli JM109 cells
Purification: Fractogel EMD TMAE column chromatography and Superdex 200 gel filtration
Names used: PDC

Ma, K.; Hutchins, A.; Sung, S.J.; Adams, M.W. Pyruvate ferredoxin oxidoreductase from the hyperthermophilic archaeon, Pyrococcus furiosus, functions as a CoA-dependent pyruvate decarboxylase (1997), Proc. Natl. Acad. Sci. USA, 94, 9608-9613.
Organisms: Pyrococcus furiosus
Substrates and products: pyruvate -> acetaldehyde + CO2 (pyruvate ferredoxin oxidoreductase functions as a CoA-dependent pyruvate decarboxylase. Ferredoxin is not necessary for the pyruvate decarboxylase activity of POR. At 80°C (pH 8.0), the apparent Vm value for pyruvate decarboxylation is about 40% of the apparent Vm value for pyruvate oxidation rate (using Pyrococcus furiosus ferredoxin as the electron acceptor), 60% at pH 10.2 (80°C))
Cofactors: CoA (desulfocoenzyme A can substitute for CoA showing that the cofactor plays a structural rather than a catalytic role)
Inhibitors (-): no inhibition by ferredoxin
KM: binding affinity of CoA is 0.11 mM; 1.1 mM for pyruvate (pH and temperature not specified in the publication)
pH optimum: 10
pH range: 8-11.5 (pH 8.0: about 60% of maximal activity, pH 10.0: about 50% of maximal activity)
Temperature optimum: 90 °C (above)
Names used: POR (bifunctional enzyme that catalyzes both the oxidative and nonoxidative decarboxylation of pyruvate)

Agarwal, P.K.; Uppada, V.; Noronha, S.B. Comparison of pyruvate decarboxylases from Saccharomyces cerevisiae and Komagataella pastoris (Pichia pastoris) (2013), Appl. Microbiol. Biotechnol., 97, 9439-9449.
Organisms: Komagataella pastoris, Komagataella pastoris GS115, Saccharomyces cerevisiae, Saccharomyces cerevisiae BY4741
Protein: PAS_chr3_0188 (C4R3T2) (PAS_chr3_0188 (C4R3T2): i.e. Komagataella pastoris, has a single isozyme) [Komagataella pastoris]; PAS_chr3_0188 (C4R3T2) (i.e. Komagataella pastoris, has a single isozyme) [Komagataella pastoris GS115]; PDC1 (P06169), PDC5 (P16467), PDC6 (P26263) (PDC1 (P06169): isozyme PDC1; pyruvate decarboxylase isozyme 1; PDC5 (P16467): isozyme PDC5; pyruvate decarboxylase isozyme 2, PDC5; PDC6 (P26263): isozyme PDC6; pyruvate decarboxylase isozyme 3, PDC6) [Saccharomyces cerevisiae, Saccharomyces cerevisiae BY4741]
Natural substrates and products: apart from the decarboxylation reaction, pyruvate decarboxylases are also known for their carboligation capabilities. During this reaction, the active aldehyde in the active site is condensed with a second aldehyde as a cosubstrate to form hydroxy ketones, when the co-substrate is acetaldehyde, (R)-acetoin is formed [Saccharomyces cerevisiae, Saccharomyces cerevisiae BY4741]; pyruvate -> acetaldehyde + CO2 [Saccharomyces cerevisiae, Komagataella pastoris, Saccharomyces cerevisiae BY4741, Komagataella pastoris GS115]
Cofactors: thiamine diphosphate [Komagataella pastoris, Saccharomyces cerevisiae]
Metals and ions: Mg2+ (required) [Komagataella pastoris, Saccharomyces cerevisiae]
kcat: 8.6 s-1 for pyruvate (at pH 7.0 and 25°C) [Komagataella pastoris]; 65 s-1 for pyruvate (isoform PDC6, at pH 7.0 and 25°C) [Saccharomyces cerevisiae]; 145 s-1 for pyruvate (isoform PDC1, at pH 7.0 and 25°C) [Saccharomyces cerevisiae]; 207 s-1 for pyruvate (isoform PDC5, at pH 7.0 and 25°C) [Saccharomyces cerevisiae]
Specific activity: comparison of decarboxylation activities of the PDC isozymes, PDC5 shows the highest activity, overview [Saccharomyces cerevisiae]
Function: physiological function (roles of the three isozymes at different phases of Saccharomyces cerevisiae fermentation and with relevance for ethanol and carboligation reactions, overview) [Saccharomyces cerevisiae]
Source tissue: growth profile and ethanol production in isozyme knockout strains, overview [Saccharomyces cerevisiae]
Variants: growth profile and ethanol production in isozyme knockout strains, overview [Saccharomyces cerevisiae]
Subunits: x * 66000, SDS-PAGE [Komagataella pastoris, Saccharomyces cerevisiae]
Molecular weight: 66000 Da (x * 66000, SDS-PAGE) [Komagataella pastoris, Saccharomyces cerevisiae]
pH optimum: 6.8 (assay at) [Saccharomyces cerevisiae]
Temperature optimum: 25 °C (assay at) [Saccharomyces cerevisiae]
Stability: the highest enzyme activity is in glucose, followed by glycerol, while there is negligible activity on ethanol and methanol as growth medium [Komagataella pastoris, Saccharomyces cerevisiae]
Cloning: expressed in Escherichia coli BL21(DE3)pLysS cells [Komagataella pastoris, Saccharomyces cerevisiae]; subcloning in Escherichia coli strain DH5alpha, expression in Escherichia coli strain BL21(DE3)plysS [Komagataella pastoris]; subcloning in Escherichia coli strain DH5alpha, expression of C-terminally His-tagged isozymes in Escherichia coli strain BL21(DE3)plysS [Saccharomyces cerevisiae]
Names used: PDC [Komagataella pastoris, Saccharomyces cerevisiae]; PDC1 [Komagataella pastoris]; PDC1 (isoform) [Saccharomyces cerevisiae]; Pdc5 (isoform) [Saccharomyces cerevisiae]; Pdc6 (isoform) [Saccharomyces cerevisiae]; scpdc1 [Saccharomyces cerevisiae]; ScPDC5 [Saccharomyces cerevisiae]

Van Zyl, L.J.; Taylor, M.P.; Eley, K.; Tuffin, M.; Cowan, D.A. Engineering pyruvate decarboxylase-mediated ethanol production in the thermophilic host Geobacillus thermoglucosidasius (2014), Appl. Microbiol. Biotechnol., 98, 1247-1259.
Organisms: Gluconobacter oxydans, Gluconobacter oxydans DSM Z 7145, Parageobacillus thermoglucosidasius, Parageobacillus thermoglucosidasius TM89
Protein: gene pdc [Gluconobacter oxydans, Gluconobacter oxydans DSM Z 7145]
Natural substrates and products: pyruvate -> acetaldehyde + CO2 [Gluconobacter oxydans, Parageobacillus thermoglucosidasius, Parageobacillus thermoglucosidasius TM89, Gluconobacter oxydans DSM Z 7145]
Substrates and products: 2-oxo-4-methylpentanoate -> ? [Parageobacillus thermoglucosidasius, Parageobacillus thermoglucosidasius TM89]; 2-Oxobutanoate -> ? [Parageobacillus thermoglucosidasius, Parageobacillus thermoglucosidasius TM89]; 2-oxobutanoate -> propionaldehyde + CO2 [Gluconobacter oxydans, Gluconobacter oxydans DSM Z 7145]; 2-Oxopentanoate -> ? [Parageobacillus thermoglucosidasius, Parageobacillus thermoglucosidasius TM89]; 2-oxopentanoate -> butyraldehyde + CO2 [Gluconobacter oxydans, Gluconobacter oxydans DSM Z 7145]; 4-hydroxyphenylpyruvate -> ? [Parageobacillus thermoglucosidasius]; 4-methyl-2-oxopentanoate -> ? [Gluconobacter oxydans, Gluconobacter oxydans DSM Z 7145]; no activity with 3-phenyl-2-oxopropanoate, benzoyl formate, and indole-3-pyruvate [Gluconobacter oxydans, Gluconobacter oxydans DSM Z 7145]; no activity is recorded on 3-phenyl-2-oxopropanoate, benzoylformate, 4-hydroxyphenylpyruvate, and indole-3-pyruvate [Parageobacillus thermoglucosidasius, Parageobacillus thermoglucosidasius TM89]
Cofactors: thiamine diphosphate (dependent on) [Parageobacillus thermoglucosidasius]
Metals and ions: Mg2+ (dependent on) [Parageobacillus thermoglucosidasius]
KM: the recombinant enzyme expressed in Geobacillus thermoglucosidasius shows normal Michaelis-Menten kinetics with pyruvate [Gluconobacter oxydans]; 0.1-2 mM for pyruvate (pH 5.0, 55°C, recombinant enzyme) [Gluconobacter oxydans]; 0.74 mM for pyruvate (pH 6.0, 55°C, native enzyme) [Gluconobacter oxydans]; 1.2 mM for pyruvate (pH 6.5, 55°C, recombinant enzyme) [Gluconobacter oxydans]; 2.8 mM for pyruvate (pH 7.0, 55°C, recombinant enzyme) [Gluconobacter oxydans]
kcat: 5-7 s-1 for pyruvate (pH 5.0, 55°C, recombinant enzyme) [Gluconobacter oxydans]; 47 s-1 for pyruvate (pH 6.5, 55°C, recombinant enzyme) [Gluconobacter oxydans]; 125 s-1 for pyruvate (pH 7.0, 55°C, recombinant enzyme) [Gluconobacter oxydans]
kcat/KM: 36 mM-1 s-1 for pyruvate (pH 6.5, 55°C, recombinant enzyme) [Gluconobacter oxydans]; 42 mM-1 s-1 for pyruvate (pH 7.0, 55°C, recombinant enzyme) [Gluconobacter oxydans]; 475 mM-1 s-1 for pyruvate (pH 5.0, 55°C, recombinant enzyme) [Gluconobacter oxydans]
Specific activity: 4.4 µmol/min/mg (with pyruvate, pH 6.0, 55°C, native enzyme) [Gluconobacter oxydans]; 47 µmol/min/mg (with pyruvate, pH 6.5, 55°C, recombinant enzyme) [Gluconobacter oxydans]; 57 µmol/min/mg (with pyruvate, pH 5.0, 55°C, recombinant enzyme) [Gluconobacter oxydans]; 125 µmol/min/mg (with pyruvate, pH 7.0, 55°C, recombinant enzyme) [Gluconobacter oxydans]
Subunits: x * 60000, SDS-PAGE [Parageobacillus thermoglucosidasius]; x * 60800, about, sequence calculation, x * 59000, recombinant His-tagged enzyme, SDS-PAGEs [Gluconobacter oxydans]; x * 60800, calculated from amino acid sequence [Parageobacillus thermoglucosidasius]
Molecular weight: 59000 Da (x * 60800, about, sequence calculation, x * 59000, recombinant His-tagged enzyme, SDS-PAGEs) [Gluconobacter oxydans]; 60000 Da (x * 60000, SDS-PAGE) [Parageobacillus thermoglucosidasius]; 60800 Da [Parageobacillus thermoglucosidasius]; 60800 Da (x * 60800, about, sequence calculation, x * 59000, recombinant His-tagged enzyme, SDS-PAGEs) [Gluconobacter oxydans]
pH optimum: 4.5-5 (recombinant enzyme) [Gluconobacter oxydans, Parageobacillus thermoglucosidasius]; 6 (native enzyme) [Gluconobacter oxydans, Parageobacillus thermoglucosidasius]
Temperature optimum: 53 °C [Gluconobacter oxydans]; 53 °C (recombinant enzyme) [Parageobacillus thermoglucosidasius]
Temperature range: 25-65 °C (over 50% of maximal activity within this range) [Gluconobacter oxydans]
pI: 6 (calculated from amino acid sequence) [Parageobacillus thermoglucosidasius]; 6 (sequence calculation) [Gluconobacter oxydans]
Thermal stability: 55-80 °C (approximately 40% and 30% enzyme activity is retained after 30 min and 1 h at 65°C, respectively. The native enzyme is stable for 5 min at 55°C but completely inactivated by incubating for 3 min at 80°C) [Parageobacillus thermoglucosidasius]; 60 °C (at temperatures of or below 60°C the enzyme retains 30% of the initial activity at 65°C after an h of incubation) [Gluconobacter oxydans]; 65 °C (purified recombinant enzyme, 40% enzyme activity remain after 30 min) [Gluconobacter oxydans]
Cloning: expressed in Escherichia coli BL21(DE3) cells [Parageobacillus thermoglucosidasius]; gene pdc, recombinant expression of His-tagged enzyme in Escherichia coli strain BL21(DE3), subcloning in Escherichia coli strain DH5alpha, heterologous expression of the enzyme, passaged through Escherichia coli strain JM109 for DNA methylation, in the thermophile Geobacillus thermoglucosidasius strain TM89, using the the 170-bp promoter region of the lactate dehydrogenase gene Pldh from Geobacillus thermoglucosidasiusNCA1503, for ethanol production [Gluconobacter oxydans]
Purification: HisBind resin column chromatography [Parageobacillus thermoglucosidasius]; recombinant His-tagged enzyme from Escherichia coli strain BL21(DE3) by nickel affinity chromatography [Gluconobacter oxydans]
Names used: PDC [Gluconobacter oxydans, Parageobacillus thermoglucosidasius]

Wu, X.; Fei, M.; Chen, Y.; Wang, Z.; Chen, Y. Enzymatic synthesis of L-norephedrine by coupling recombinant pyruvate decarboxylase and omega-transaminase (2014), Appl. Microbiol. Biotechnol., 98, 7399-7408.
Organisms: Saccharomyces cerevisiae
Substrates and products: benzaldehyde + pyruvate -> L-phenylacetylcarbinol + CO2; enzymatic stereoselective synthesis of L-norephedrine by coupling recombinant R-selective pyruvate decarboxylase from from Saccharomyces cerevisiae and an S-selective omega-transaminase from Vibrio fluvialis JS17, method optimization, overview
Metals and ions: Mg2+ (required)
Subunits: x * 62000, recombinant enzyme, SDS-PAGE
Molecular weight: 62000 Da (x * 62000, recombinant enzyme, SDS-PAGE)
pH optimum: 8 (synthesis of L-norephedrine in a coupled reaction with omega-transaminase from Vibrio fluvialis JS17)
Temperature optimum: 30 °C (synthesis of L-norephedrine in a coupled reaction with omega-transaminase from Vibrio fluvialis JS17)
Cloning: recombinant expression in Escherichia coli strain BL21(DE3)
Names used: R-selective pyruvate decarboxylase; SCPDC

Eram, M.S.; Oduaran, E.; Ma, K.. The bifunctional pyruvate decarboxylase/pyruvate ferredoxin oxidoreductase from Thermococcus guaymasensis (2014), Archaea, 2014, 349379.
Organisms: Thermococcus guaymasensis, Thermococcus guaymasensis DSM 11113
Protein: porA (W8CQR1), porB (W8CQB2), vorG (W8CQB1), porD (W8CR61) (W8CQR1: subunit alpha, W8CQB2: subunit beta, W8CQB1: subunit gamma, W8CR61: subunit delta) [Thermococcus guaymasensis, Thermococcus guaymasensis DSM 11113]
Natural substrates and products: pyruvate -> acetaldehyde + CO2 [Thermococcus guaymasensis, Thermococcus guaymasensis DSM 11113]
KM: 0.25 mM for pyruvate (pH 8.4, 80°C) [Thermococcus guaymasensis]
Specific activity: 3.8 µmol/min/mg (purified enzyme, pH 8.4, 80°C) [Thermococcus guaymasensis]
Subunits: octamer (2 * 12000 + 2 * 26000 + 2 * 35000 + 2 * 46000, SDS-PAGE) [Thermococcus guaymasensis]
Molecular weight: 12000 Da (2 * 12000 + 2 * 26000 + 2 * 35000 + 2 * 46000, SDS-PAGE) [Thermococcus guaymasensis]; 26000 Da (2 * 12000 + 2 * 26000 + 2 * 35000 + 2 * 46000, SDS-PAGE) [Thermococcus guaymasensis]; 35000 Da (2 * 12000 + 2 * 26000 + 2 * 35000 + 2 * 46000, SDS-PAGE) [Thermococcus guaymasensis]; 46000 Da (2 * 12000 + 2 * 26000 + 2 * 35000 + 2 * 46000, SDS-PAGE) [Thermococcus guaymasensis]; 258000 Da (gel filtration) [Thermococcus guaymasensis]
pH optimum: 9.5 [Thermococcus guaymasensis]
Temperature optimum: 85 °C [Thermococcus guaymasensis]
Temperature range: 75-95 °C (75°C: about 80% of maximal activity, 95°C: about 65% of maximal activity) [Thermococcus guaymasensis]
Oxidation stability: oxygen-sensitive enzyme, the t1/2 for the enzyme activity in 50 mM Tris-HCl, pH7.8 containing 2 mM sodium dithionite and 2 mM DTT is approximately 30 min [Thermococcus guaymasensis]
Names used: bifunctional pyruvate decarboxylase/pyruvate ferredoxin oxidoreductase [Thermococcus guaymasensis]; PDC [Thermococcus guaymasensis]

Kellett, W.F.; Brunk, E.; Desai, B.J.; Fedorov, A.A.; Almo, S.C.; Gerlt, J.A.; Rothlisberger, U.; Richards, N.G. Computational, structural, and kinetic evidence that Vibrio vulnificus FrsA is not a cofactor-independent pyruvate decarboxylase (2013), Biochemistry, 52, 1842-1844.
Organisms: no activity in Vibrio vulnificus
Protein: enzyme FrsAis not a cofactor-independent pyruvate decarboxylase. No pyruvate decarboxylase activity is detected for recombinant crystallized FrsA protein. The barrier to C-C bond cleavage in the bound substrate is 28 kcal/mol, which is similar to that estimated for the uncatalyzed decarboxylation of pyruvate in water at 25°C

Huettl, S.; Fiebig, J.; Kutter, S.; Hause, G.; Lilie, H.; Spinka, M.; Koenig, S. Catalytically active filaments - pyruvate decarboxylase from Neurospora crassa. pH-controlled oligomer structure and catalytic function (2012), FEBS J., 279, 275-284.
Organisms: Neurospora crassa
Cofactors: thiamine diphosphate
Metals and ions: Mg2+ (required)
Activators (+): lack of substrate activation in Neurospora crassa yeast pyruvate decarboxylase species
KM: steady-state kinetic analysis, overview. The v/[S] plots display negative cooperativity and hence deviate from Michaelis-Menten kinetics in just the opposite way
kcat: 6.1 s-1 for pyruvate (kcat per monomer, pH 7.0, 25°C); 12.5 s-1 for pyruvate (kcat per monomer, pH 6.5, 25°C); 14 s-1 for pyruvate (kcat per monomer, pH 6.0, MES-NaOH buffer, 25°C); 16.9 s-1 for pyruvate (kcat per monomer, pH 5.5, 25°C); 17.2 s-1 for pyruvate (kcat per monomer, pH 5.0, 25°C); 18.3 s-1 for pyruvate (kcat per monomer, pH 6.0, phosphate buffer, 25°C)
Function: the enzyme forms filamentous structures
Subunits: oligomer (the enzyme forms filamentous structures at pH 6.0-6.5 of octamers and dodecamers, NcPDC tetramers display the lowest catalytic efficiency among all functional oligomeric forms of this enzyme, analysis by analytical gel filtration, analytical ultracentrifugation and small-angle X-ray solution scattering)
pH optimum: 5-6
pH range: 5-7 (pH-dependence overview)
Temperature optimum: 25 °C (assay at)
Names used: NcPDC

Son, H.; Min, K.; Lee, J.; Choi, G.J.; Kim, J.C.; Lee, Y.W. Differential roles of pyruvate decarboxylase in aerial and embedded mycelia of the ascomycete Gibberella zeae (2012), FEMS Microbiol. Lett., 329, 123-130.
Organisms: Fusarium graminearum
Protein: FGRAMPH1_01T26169 (V6RPS5) (gene FG09834.1)
Function: malfunction (deletion of PDC1 results in highly wettable mycelia, deletion of the PDC1 gene results in suppression of GFP-tagged acetyl-coenzyme A synthetase 1 expression); physiological function (PDC1 is required for lipid accumulation in the aerial mycelia. Isozyme PDC1 is also involved in vegetative growth of embedded mycelia in Gibberella zeae, possibly through initiating the ethanol fermentation pathway)
Source tissue: mycelium (PDC1 is expressed both in the aerial and embedded mycelia)
Variants: generation of Gibberella zeae deletion strains containing a single deletion of each of the three PDC genes, and construction of a mutant strain with deletion of isozyme PDC1 and of acetyl-coenzyme A synthetase 1, ACS1. Deletion of the PDC1 gene results in suppression of ACS1-GFP expression
Cloning: expression of GFP-tagged isozyme PDC1 in both aerial and embedded mycelia, PDC1-GFP is highly expressed in both of types of mycelia
Names used: PDC; PDC1

de Assis, L.J.; Zingali, R.B.; Masuda, C.A.; Rodrigues, S.P.; Montero-Lomeli, M. Pyruvate decarboxylase activity is regulated by the Ser/Thr protein phosphatase Sit4p in the yeast Saccharomyces cerevisiae (2013), FEMS Yeast Res., 13, 518-528.
Organisms: Saccharomyces cerevisiae, Saccharomyces cerevisiae BY4741
Cofactors: thiamine diphosphate (required, the Ser/Thr protein phosphatase SIT4 reduces Pdc1p activity by altering the apparent affinity for the cofactor thiamine pyrophosphate) [Saccharomyces cerevisiae]
Inhibitors (-): dephosphorylation of Pdc1p by alkaline phosphatase inhibits the enzyme activity by 50% [Saccharomyces cerevisiae]
KM: 2.3-6 mM for pyruvate (pH 6.0, 37°C) [Saccharomyces cerevisiae]
Function: malfunction (deletion of the Ser/Thr protein phosphatase SIT4 phosphatase decreases the pyruvate decarboxylase activity) [Saccharomyces cerevisiae]; metabolism (pyruvate decarboxylase activity is regulated by the Ser/Thr protein phosphatase Sit4p in the yeast Saccharomyces cerevisiae, mechanism of regulation of pyruvate decarboxylase activity, overview) [Saccharomyces cerevisiae]; physiological function (the enzyme is essential for directing the glucose flux to ethanol production. The activity of Pdc1p is regulated by phosphorylation of serine residues during growth) [Saccharomyces cerevisiae]
Post-translational modification: phosphoprotein (Pdc1p is subject to reversible phosphorylation at Ser223 that is dependent on glucose availability, dephosphorylation of Pdc1p by alkaline phosphatase inhibits the enzyme activity by 50%. Phosphorylation of Pdc1p is dependent on the growth phase, being hyperphosphorylated in the logarithmic phase, dependent on the presence of Ser/Thr protein phosphatase SIT4p. The Ser/Thr protein phosphatase SIT4 reduces Pdc1p activity by altering the apparent affinity for the cofactor thiamine pyrophosphate) [Saccharomyces cerevisiae]
pH optimum: 6 (assay at) [Saccharomyces cerevisiae]
Temperature optimum: 37 °C (assay at) [Saccharomyces cerevisiae]
Names used: Pdc1p [Saccharomyces cerevisiae]

Balakrishnan, A.; Gao, Y.; Moorjani, P.; Nemeria, N.S.; Tittmann, K.; Jordan, F. Bifunctionality of the thiamin diphosphate cofactor: assignment of tautomeric/ionization states of the 4-aminopyrimidine ring when various intermediates occupy the active sites during the catalysis of yeast pyruvate decarboxylase (2012), J. Am. Chem. Soc., 134, 3873-3885.
Organisms: Saccharomyces cerevisiae
Reaction and mechanism: a 2-oxo carboxylate = an aldehyde + CO2 (mechanism of catalytic cycle of yeast pyruvate decarboxylase, overview. Pyruvate and analogues induce active site asymmetry in the wild-type yeast enzyme and mutant variants. The rare 1',4'-iminopyrimidine thiamine diphosphate tautomer participates in formation of thiamine diphosphate-bound intermediates. Propionylphosphinate also binds at the regulatory site and its binding is reflected by catalytic events at the active site 20 A away. The yeast enzyme stabilizes an electrostatic model for the 4'-aminopyrimidinium ionization state, an important contribution of the protein to catalysis)
Natural substrates and products: pyruvate -> acetaldehyde + CO2
Cofactors: thiamine diphosphate (bound in the V conformation in the active sites of the enzyme, side chains of residues Glu51, Glu477, Asp28, His114, and His 115 potentially participate in proton transfer steps)
Metals and ions: Mg2+ (required)
KM: transient state, pre-steady-state, and steady-state complex formations of substrate/intermediate and thiamine diphosphate cofactor and of kinetics of wild-type and mutant enzymes, overview; 0.72 mM for pyruvate (per subunit, pH 6.0, 30°C, mutant E51A); 1.1 mM for pyruvate (per subunit, pH 6.0, 30°C, wild-type enzyme); 1.47 mM for pyruvate (per subunit, pH 6.0, 30°C, mutant C221E/C222A); 1.66 mM for pyruvate (per subunit, pH 6.0, 30°C, mutant D28A); 1.79 mM for pyruvate (per subunit, pH 6.0, 30°C, mutant E91D); 3.02 mM for pyruvate (per subunit, pH 6.0, 30°C, mutant E477Q); 14.9 mM for pyruvate (per subunit, pH 6.0, 30°C, mutant E51Q); 23.1 mM for pyruvate (per subunit, pH 6.0, 30°C, mutant E51D); 31.5 mM for pyruvate (per subunit, pH 6.0, 30°C, mutant E51N)
kcat: 0.0024 s-1 for pyruvate (per subunit, pH 6.0, 30°C, mutant E51N); 0.0043 s-1 for pyruvate (per subunit, pH 6.0, 30°C, mutant E51A); 0.035 s-1 for pyruvate (per subunit, pH 6.0, 30°C, mutant E51Q); 0.049 s-1 for pyruvate (per subunit, pH 6.0, 30°C, mutant E51D); 0.066 s-1 for pyruvate (per subunit, pH 6.0, 30°C, mutant D28A); 0.086 s-1 for pyruvate (per subunit, pH 6.0, 30°C, mutant E477Q); 11 s-1 for pyruvate (per subunit, pH 6.0, 30°C, mutant E91D); 18.2 s-1 for pyruvate (per subunit, pH 6.0, 30°C, mutant C221E/C222A); 60 s-1 for pyruvate (per subunit, pH 6.0, 30°C, wild-type enzyme)
Function: evolution (the enzyme is a member of the superfamily of thiamine diphosphate-dependent enzymes)
Variants: C221E/C222A (site-directed mutagenesis, the mutant shows reduced activity compared to the wild-type enzyme); D28A (site-directed mutagenesis of the active site residue, the mutant shows reduced activity compared to the wild-type enzyme); D28N (site-directed mutagenesis of the active site residue, the mutant shows reduced activity compared to the wild-type enzyme); E477Q (site-directed mutagenesis of the active site residue, the mutant shows reduced activity compared to the wild-type enzyme); E51A (site-directed mutagenesis of the active site residue, the mutant shows reduced activity compared to the wild-type enzyme,and the mutant is no longer capable of forming a hydrogen bond with cofactor thiamine diphosphate); E51D (site-directed mutagenesis of the active site residue, the mutant is still capable of forming a hydrogen bond with cofactor thiamine diphosphate, albeit weaker, and shows reduced activity compared to the wild-type enzyme); E51N (site-directed mutagenesis of the active site residue, the mutant is still capable of forming a hydrogen bond with cofactor thiamine diphosphate, albeit weaker, and shows reduced activity compared to the wild-type enzyme); E51Q (site-directed mutagenesis of the active site residue, the mutant is still capable of forming a hydrogen bond with cofactor thiamine diphosphate, albeit weaker, and shows reduced activity compared to the wild-type enzyme); E91D (site-directed mutagenesis, the mutant shows reduced activity compared to the wild-type enzyme)
Subunits: dimer or tetramer (a tight dimer, known as the functional dimer, is the minimal catalytically active unit, two of these functional dimers assemble into a loose tetramer in the quaternary structure)
pH optimum: 6 (assay at)
Temperature optimum: 30 °C (assay at)
Names used: yeast pyruvate decarboxylase; YPDC

Lee, S.M.; Hong, W.K.; Heo, S.Y.; Park, J.M.; Jung, Y.R.; Oh, B.R.; Joe, M.H.; Seo, J.W.; Kim, C.H. Enhancement of 1,3-propanediol production by expression of pyruvate decarboxylase and aldehyde dehydrogenase from Zymomonas mobilis in the acetolactate-synthase-deficient mutant of Klebsiella pneumoniae (2014), J. Ind. Microbiol. Biotechnol., 41, 1259-1266.
Organisms: Zymomonas mobilis, Zymomonas mobilis ZM4
Protein: gene pdc [Zymomonas mobilis, Zymomonas mobilis ZM4]
Variants: enhancement of 1,3-propanediol production by expression of functional pyruvate decarboxylase and aldehyde dehydrogenase from Zymomonas mobilis in the acetolactate-synthase-deficient mutant of Klebsiella pneumoniae. The acetolactate synthase-deficient mutant of Klebsiella pneumoniae fails to produce 1,3-propanediol or 2,3-butanediol, and is defective in glycerol metabolism [Zymomonas mobilis]
Cloning: gene pdc, recombinant expression in an acetolactate-synthase-deficient mutant of Klebsiella pneumoniae [Zymomonas mobilis]
Names used: PDC [Zymomonas mobilis]

Mithran, M.; Paparelli, E.; Novi, G.; Perata, P.; Loreti, E. Analysis of the role of the pyruvate decarboxylase gene family in Arabidopsis thaliana under low-oxygen conditions (2013), Plant Biol., 16, 28-34.
Organisms: Arabidopsis thaliana, Arabidopsis thaliana Col-0
Protein: PDC1 (O82647), PDC2 (Q9FFT4), PDC3 (Q9M039), PDC4 (Q9M040) (PDC1 (O82647): isozyme PDC1; four genes encoding PDC isozymes; PDC2 (Q9FFT4): isozyme PDC2; gene PDC2; PDC3 (Q9M039): isozyme PDC3; gene PDC3; PDC4 (Q9M040): isozyme PDC4; gene PDC4) [Arabidopsis thaliana, Arabidopsis thaliana Col-0]
Substrates and products: pyruvate -> acetaldehyde + CO2 [Arabidopsis thaliana]
Metals and ions: Mg2+ (required) [Arabidopsis thaliana]
Function: malfunction (mutations in both PDC1 and PDC2 result in lower tolerance to submergence) [Arabidopsis thaliana]; metabolism (activities of pyruvate decarboxylase and alcohol dehydrogenase are required for the fermentative pathway, with ethanol as the predominant end product) [Arabidopsis thaliana]; metabolism (activities of pyruvate decarboxylase and alcohol dehydrogenase are required for the fermentative pathway, with ethanol as the predominant end product. Not only isozyme PDC1 but also isozyme PDC2 play a role under hypoxic conditions. The enzyme has a role under aerobic conditions, which is not coupled to fermentative metabolism) [Arabidopsis thaliana]; physiological function (isozymes PDC1 and PDC2 are involved in low-oxygen responses, whereas isozymes PDC3 and PDC4 are not affected by hypoxia/anoxia conditions) [Arabidopsis thaliana]; physiological function (both isoforms PDC1 and PDC2 contribute to anoxia tolerance in Arabidopsis) [Arabidopsis thaliana]
Expression: gene PDC3 is not regulated by low-oxygen stress [Arabidopsis thaliana]; gene PDC4 is not regulated by low-oxygen stress [Arabidopsis thaliana]; up-regulated (expression of both PDC1 and PDC2 is strongly upregulated under low oxygen) [Arabidopsis thaliana]; up-regulated (the expression of both isoforms PDC1 and PDC2 is strongly up-regulated under low oxygen) [Arabidopsis thaliana]
Source tissue: leaf (PDC2 appears to be leaf-specific) [Arabidopsis thaliana]; leaf (isoform PDC2 is predominantly present in leaves) [Arabidopsis thaliana]; root (PDC1 is predominantly present in roots) [Arabidopsis thaliana]; root (isoform PDC1 is predominantly present in roots) [Arabidopsis thaliana]
pH optimum: 7 (assay at) [Arabidopsis thaliana]
Names used: PDC [Arabidopsis thaliana]; PDC1 (isoform) [Arabidopsis thaliana]; PDC2 [Arabidopsis thaliana]; PDC2 (isoform) [Arabidopsis thaliana]; PDC3 [Arabidopsis thaliana]; PDC4 [Arabidopsis thaliana]